Pathway: L-arginine biosynthesis
Organism: Pseudomonas putida (strain W619)

Class: Amino-acid biosynthesis

Sub-pathway: L-arginine from L-ornithine and carbamoyl phosphate
Step 2 of 3: Argininosuccinate synthase, gene argG (PputW619_1117), UniProt B1J4I4, EC 6.3.4.5
  L-citrulline + L-aspartate + ATP = 2-(N(omega)-L-arginino)succinate + AMP + diphosphate + H(+) [RHEA:10932]
  Location: Cytoplasm
  Evidence for the pathway: by sequence model
Step 3 of 3: Argininosuccinate lyase, gene argH (PputW619_0254), UniProt B1J1V0, EC 4.3.2.1
  2-(N(omega)-L-arginino)succinate = fumarate + L-arginine [RHEA:24020]
  Location: Cytoplasm
  Evidence for the pathway: by sequence model

Sub-pathway: N(2)-acetyl-L-ornithine from L-glutamate
Step 2 of 4: Acetylglutamate kinase, gene argB (PputW619_0182), UniProt B1J4L7, EC 2.7.2.8
  N-acetyl-L-glutamate + ATP = N-acetyl-L-glutamyl 5-phosphate + ADP [RHEA:14629]
  Location: Cytoplasm
  Function: Catalyzes the ATP-dependent phosphorylation of N-acetyl-L-glutamate.
  Evidence for the pathway: by sequence model
Step 3 of 4: N-acetyl-gamma-glutamyl-phosphate reductase, gene argC (PputW619_4771), UniProt B1JE24, EC 1.2.1.38
  N-acetyl-L-glutamate 5-semialdehyde + phosphate + NADP(+) = N-acetyl-L-glutamyl 5-phosphate + NADPH + H(+) [RHEA:21588]
  Location: Cytoplasm
  Function: Catalyzes the NADPH-dependent reduction of N-acetyl-5-glutamyl phosphate to yield N-acetyl-L-glutamate 5-semialdehyde.
  Evidence for the pathway: by sequence model
